L-histidine biosynthesis in Corynebacterium aurimucosum (strain ATCC 700975 / DSM 44827 / CIP 107346 / CN-1) (Corynebacterium nigricans)

Class: Amino-acid biosynthesis

Sub-pathway: L-histidine from 5-phospho-alpha-D-ribose 1-diphosphate
Step 1 of 9: ATP phosphoribosyltransferase, gene hisG (cauri_1254), UniProt C3PG93, EC 2.4.2.17
  1-(5-phospho-beta-D-ribosyl)-ATP + diphosphate = 5-phospho-alpha-D-ribose 1-diphosphate + ATP [RHEA:18473]
  Cofactors: Mg(2+)
  Regulation: Feedback inhibited by histidine.
  Location: Cytoplasm
  Evidence for the pathway: by sequence model
Step 2 of 9: Phosphoribosyl-ATP pyrophosphatase, gene hisE (cauri_1253), UniProt C3PG92, EC 3.6.1.31
  1-(5-phospho-beta-D-ribosyl)-ATP + H2O = 1-(5-phospho-beta-D-ribosyl)-5'-AMP + diphosphate + H(+) [RHEA:22828]
  Location: Cytoplasm
  Evidence for the pathway: by sequence model
Step 5 of 9: Imidazole glycerol phosphate synthase subunit HisF, gene hisF (cauri_1617), UniProt C3PHA6, EC 4.3.2.10
  5-[(5-phospho-1-deoxy-D-ribulos-1-ylimino)methylamino]-1-(5-phospho-beta-D-ribosyl)imidazole-4-carboxamide + L-glutamine = D-erythro-1-(imidazol-4-yl)glycerol 3-phosphate + 5-amino-1-(5-phospho-beta-D-ribosyl)imidazole-4-carboxamide + L-glutamate + H(+) [RHEA:24793]
  Location: Cytoplasm
  Function: IGPS catalyzes the conversion of PRFAR and glutamine to IGP, AICAR and glutamate. The HisF subunit catalyzes the cyclization activity that produces IGP and AICAR from PRFAR using the ammonia provided by the HisH subunit.
  Evidence for the pathway: by sequence model
